Organism: Escherichia coli K-12 MG1655
Source: ECMDB

Reactions of these enzymes among the pathway's metabolites
1. a-Ketoisovaleric acid + 5,10-Methylene-THF + Water => Tetrahydrofolic acid + 2-dehydropantoate + 2-Dehydropantoate; enzyme: 3-methyl-2-oxobutanoate hydroxymethyltransferase (panB)
2. 2-dehydropantoate + NADPH + Hydrogen ion + 2-Dehydropantoate => NADP + (R)-pantoate + (R)-Pantoate; enzyme: 2-dehydropantoate 2-reductase (panE), Ketol-acid reductoisomerase (ilvC)
3. L-Aspartic acid + Hydrogen ion => Carbon dioxide + beta-Alanine; enzyme: Aspartate 1-decarboxylase (panD)
4. beta-Alanine + Adenosine triphosphate + (R)-pantoate + (R)-Pantoate => Adenosine monophosphate + Pyrophosphate + Hydrogen ion + Pantothenic acid; enzyme: Pantothenate synthetase (panC)
5. Pantothenic acid + Adenosine triphosphate => Adenosine diphosphate + Hydrogen ion + D-4'-Phosphopantothenate + ADP; enzyme: Pantothenate kinase (coaA)
6. D-4'-Phosphopantothenate + Cytidine triphosphate + L-Cysteine => Cytidine monophosphate + Pyrophosphate + Hydrogen ion + 4-Phosphopantothenoylcysteine; enzyme: Coenzyme A biosynthesis bifunctional protein coaBC (coaBC)
7. Pantothenic acid + Adenosine triphosphate => Adenosine diphosphate + Hydrogen Ion + D-4'-Phosphopantothenate; enzyme: Pantothenate kinase (coaA)
8. Pantetheine 4'-phosphate + Adenosine triphosphate + pantotheine 4'-phosphate => Dephospho-CoA + Pyrophosphate; enzyme: Dephospho-CoA kinase (coaE)
9. Adenosine triphosphate + Hydrogen Ion + Dephospho-CoA => Adenine + 2'-(5-Triphosphoribosyl)-3'-dephospho-CoA; enzyme: 2-(5''-triphosphoribosyl)-3'-dephosphocoenzyme-A synthase (citG)
10. Adenosine triphosphate + Dephospho-CoA => Adenosine diphosphate + Coenzyme A + ADP; enzyme: Dephospho-CoA kinase (coaE)
11. Adenosine triphosphate + Dephospho-CoA => Adenosine diphosphate + Coenzyme A; enzyme: Dephospho-CoA kinase (coaE)
12. Pantetheine 4'-phosphate + Adenosine triphosphate => Dephospho-CoA + Pyrophosphate; enzyme: Dephospho-CoA kinase (coaE)
13. 4'-phosphopantetheine + Adenosine triphosphate + Hydrogen ion => Pyrophosphate + Dephospho-CoA; enzyme: Phosphopantetheine adenylyltransferase (coaD)
14. Dihydrothymine + NAD => Thymine + NADH (PMID 22102590); enzyme: Uncharacterized protein yeiA (yeiA)
15. Dihydrouracil + NAD => Uracil + NADH (PMID 22102590); enzyme: Uncharacterized protein yeiA (yeiA)
16. 2 Pyruvic acid + Hydrogen Ion => Carbon dioxide + (S)-2-Acetolactate; enzyme: Acetolactate synthase isozyme 1 large subunit (ilvB), Acetolactate synthase isozyme 1 small subunit (ilvN), Acetolactate synthase isozyme 3 large subunit (ilvI), Acetolactate synthase isozyme 3 small subunit (ilvH)
17. (S)-2-Acetolactate + Hydrogen Ion + NADPH => NADP + (R)-2,3-Dihydroxy-isovalerate; enzyme: Ketol-acid reductoisomerase (ilvC)
18. 2-Acetolactate + Carbon dioxide <=> 2 Pyruvic acid (R00006; PMID 22102590); enzyme: Acetolactate synthase isozyme 1 large subunit (ilvB), Acetolactate synthase isozyme 1 small subunit (ilvN), Acetolactate synthase isozyme 2 small subunit (ilvM), Acetolactate synthase isozyme 3 large subunit (ilvI), Acetolactate synthase isozyme 3 small subunit (ilvH)
19. 2 Pyruvic acid => 2-Acetolactate + Carbon dioxide (R00006; PMID 22102590); enzyme: Acetolactate synthase isozyme 1 large subunit (ilvB), Acetolactate synthase isozyme 1 small subunit (ilvN), Acetolactate synthase isozyme 2 small subunit (ilvM), Acetolactate synthase isozyme 3 large subunit (ilvI), Acetolactate synthase isozyme 3 small subunit (ilvH)

Proteins
2-(5''-triphosphoribosyl)-3'-dephosphocoenzyme-A synthase (citG, b0613, P77231); 2-dehydropantoate 2-reductase (panE, b0425, P0A9J4); 3-methyl-2-oxobutanoate hydroxymethyltransferase (panB, b0134, P31057); 4'-phosphopantetheinyl transferase AcpT (acpT, b3475, P37623); Acetolactate synthase isozyme 1 large subunit (ilvB, b3671, P08142); Acetolactate synthase isozyme 1 small subunit (ilvN, b3670, P0ADF8); Acetolactate synthase isozyme 2 small subunit (ilvM, b3769, P0ADG1); Acetolactate synthase isozyme 3 large subunit (ilvI, b0077, P00893); Acetolactate synthase isozyme 3 small subunit (ilvH, b0078, P00894); Acyl carrier protein phosphodiesterase (acpH, b0404, P21515); Aspartate 1-decarboxylase (panD, b0131, P0A790); Branched-chain-amino-acid aminotransferase (ilvE, b3770, P0AB80); Coenzyme A biosynthesis bifunctional protein coaBC (coaBC, b3639, P0ABQ0); D-phenylhydantoinase (hyuA, b2873, Q46806); Dephospho-CoA kinase (coaE, b0103, P0A6I9); Dihydroxy-acid dehydratase (ilvD, b3771, P05791); Holo-[acyl-carrier-protein] synthase (acpS, b2563, P24224); Ketol-acid reductoisomerase (ilvC, b3774, P05793); Pantothenate kinase (coaA, b3974, P0A6I3); Pantothenate synthetase (panC, b0133, P31663); Phosphopantetheine adenylyltransferase (coaD, b3634, P0A6I6); Uncharacterized oxidoreductase yeiT (yeiT, b2146, P76440); Uncharacterized protein yeiA (yeiA, b2147, P25889)

Metabolites
(R)-2,3-Dihydroxy-isovalerate; (R)-Pantoate; (S)-2-Acetolactate; 2'-(5-Triphosphoribosyl)-3'-dephospho-CoA; 2,3-Dihydroxyisovaleric acid; 2-Acetolactate; 2-Dehydropantoate; 4'-phosphopantetheine; 4-Phosphopantothenoylcysteine; 5,10-Methylene-THF; ADP; Adenine; Adenosine 3',5'-diphosphate; Adenosine monophosphate; Adenosine triphosphate; Carbon dioxide; Coenzyme A; Cytidine monophosphate; Cytidine triphosphate; D-4'-Phosphopantothenate; D-Pantothenoyl-L-cysteine; Dephospho-CoA; Dihydrothymine; Dihydrouracil; Hydrogen ion; Ketoleucine; L-Aspartic acid; L-Cysteine; L-Glutamate; L-Leucine; L-Valine; NAD; NADH; NADP; NADPH; Pantetheine; Pantetheine 4'-phosphate; Pantothenic acid; Pyrophosphate; Pyruvic acid; Tetrahydrofolic acid; Thymine; Uracil; Ureidopropionic acid; Water; a-Ketoisovaleric acid; alpha-Ketoglutarate; alpha-Ketoisovaleric acid; beta-Alanine; pantotheine 4'-phosphate

Pathway: Pantothenate and CoA biosynthesis (PW000828, ec00770)